# TAL1
Organism: Homo sapiens
Identifier: P17542
Protein name: T-cell acute lymphocytic leukemia protein 1

Regulation collected from pathway and interaction resources:
- LMO2 (Rhombotin-2) activates TAL1 [HINT, HPRD, Lit-BM-17, SIGNOR; PMID 23831025, 7568177, 7957052, 8078932, 9209374, 16407974, 9020185]
- MAPK3 (Mitogen-activated protein kinase 3) activates (majority of sources) or inhibits TAL1 [HPRD, HPRD-phos, PhosphoNetworks, PhosphoPoint, PhosphoSite, SIGNOR, SignaLink3, iPTMnet, phosphoELM; PMID 19651622, 8423803, 11904294, 23331499]
- LMO1 (Rhombotin-1) activates TAL1 [HINT, HPRD, Lit-BM-17, SIGNOR; PMID 7957052, 8078932, 9020185]
- AKT1 (RAC-alpha serine/threonine-protein kinase) inhibits TAL1 [PhosphoSite, SIGNOR, Sparser, iPTMnet, phosphoELM; PMID 15930267, 19406989]
- CBFA2T3 (Transcriptional corepressor CBFA2T3) inhibits TAL1 [HINT, Wang; PMID 16407974, 19497860]
- MAP2K1 (Dual specificity mitogen-activated protein kinase kinase 1) inhibits TAL1 [HPRD, PhosphoSite, SIGNOR, iPTMnet, phosphoELM; PMID 8423803, 11904294]
- STUB1 (E3 ubiquitin-protein ligase CHIP) inhibits TAL1 [BioGRID, HPRD, SIGNOR; PMID 17962192, 19406989]
- HDAC1+KDM1A+RCOR1 complex inhibits TAL1 [SPIKE; PMID 19497860]
- KAT2B (Histone acetyltransferase KAT2B) acts on TAL1 [HPRD, HPRD-phos; PMID 11118214]
- PRKACA (cAMP-dependent protein kinase catalytic subunit alpha) activates (majority of sources) or inhibits TAL1 [HPRD, PhosphoSite, SIGNOR, iPTMnet, phosphoELM; PMID 22310283]
- SPI1 (Transcription factor PU.1) inhibits TAL1 [SIGNOR, SPIKE; PMID 16298389]
- ZC3H12A (Endoribonuclease ZC3H12A) activates TAL1 [SIGNOR; PMID 30842549]
- Signalling regulators without a cited paper, each activates TAL1: KITLG [Wang]
- Signalling regulators without a cited paper, each acts on TAL1: PRKX, PRKY [HPRD, PhosphoSite, phosphoELM]
- GATA1 (Erythroid transcription factor) induces transcription of TAL1 [ARACNe-GTEx, ExTRI, GEREDB, HOCOMOCO, JASPAR, NTNU.Curated, SIGNOR, TFactS, TRRUST, DoRothEA confidence B; PMID 1396592, 7632958, 7678994, 8058326, 9786909]
- SP1 (Transcription factor Sp1) induces transcription of TAL1 [GEREDB, RegNetwork, TFactS, TRED, TRRD, DoRothEA confidence A; PMID 8058326, 9786909]
- ARID5B (AT-rich interactive domain-containing protein 5B) induces transcription of TAL1 [SIGNOR; PMID 29326336]
- CDX2 (Homeobox protein CDX-2) induces transcription of TAL1 [Pavlidis2021; PMID 28065741]
- E2F4 (Transcription factor E2F4) regulates transcription of TAL1 [HTRIdb; PMID 17531812]
- GATA2 (Endothelial transcription factor GATA-2) induces transcription of TAL1 [ARACNe-GTEx, ExTRI, HOCOMOCO, JASPAR, NTNU.Curated, PAZAR, TFactS, DoRothEA confidence B; PMID 1396592]
- GATA3 (Trans-acting T-cell-specific transcription factor GATA-3) induces transcription of TAL1 [ExTRI, TFactS; PMID 22848398]
- SPI1 (Transcription factor PU.1) represses transcription of TAL1 [DoRothEA-A, GEREDB, PAZAR, TFactS, TFe, DoRothEA confidence A; PMID 16298389]
- TRIM28 (Transcription intermediary factor 1-beta) regulates transcription of TAL1 [PAZAR; PMID 17542650]
- hsa-miR-223-3p targets the mRNA of TAL1 [miRTarBase; PMID 23857984]
- Phosphorylation at Thr90 by AKT1 [PhosphoSite, SIGNOR, Sparser, phosphoELM; PMID 15930267, 19406989]
- Phosphorylation at Ser122 by MAPK3 [HPRD, KEA, PhosphoNetworks, PhosphoSite, SIGNOR, phosphoELM; PMID 19651622, 8423803, 11904294]; MAP2K1 [HPRD, KEA, PhosphoSite, SIGNOR, phosphoELM; PMID 8423803, 11904294]; PRKACA [SIGNOR; PMID 22310283]
- Phosphorylation at Ser172 by PRKACA [HPRD, PhosphoSite, SIGNOR, phosphoELM; PMID 22310283]; PRKX [HPRD, PhosphoSite, phosphoELM]; PRKY [HPRD, PhosphoSite, phosphoELM]
- Acetylation at Lys221 by KAT2B [HPRD; PMID 11118214]
- Acetylation at Lys222 by KAT2B [HPRD; PMID 11118214]
- Binding partners, no direction known: CHD3 [HINT, HPRD, Lit-BM-17; PMID 19497860, 15383276]; CRK [DOMINO, SPIKE; PMID 17474147]; ELSPBP1 [HINT, HPRD; PMID 11118214, 8159721]; EP300 [HINT, HPRD; PMID 10490830, 11118214, 11756538]; RUNX1 [HINT, IntAct; PMID 19497860, 21179004]; SIN3A [HINT, HPRD; PMID 10688671, 11118214]; SP1 [HPRD, Lit-BM-17; PMID 12239153]; TCF12 [HINT, IntAct, Lit-BM-17; PMID 19497860, 21179004, 33961781, 9824680, 16407974]; TCF4 [HINT, IntAct, Lit-BM-17; PMID 33961781, 8576241, 9242638, 9824680, 16407974]

Intercellular roles and location: intracellular
SignaLink pathways: Receptor tyrosine kinase